Type: small molecule
Organism: Homo sapiens

Targets:
1. [this small molecule] up-regulates the quantity of (S)-3-hydroxyoctanoyl-CoA (small molecule) as its precursor. PMID 40804397

Regulator: trans-oct-2-enoyl-CoA(4-)
Identifier: CHEBI:62242